Reconstruction of TGFBsignaling pathway (target instance)
Multi-label multi-instance transfer learning for simultaneous reconstruction and cross-talk modeling of multiple human signaling pathways. Suyu Mei, et al. BMC Bioinformatics. 2015;16:417. PMC4697333, F4

Reconstruction of TGF-βsignaling pathway (target instance). The nodes and edges in green denote the signaling components and signaling PPIs of the experimental Notch signaling pathway. The nodes and edges in red denote the predicted signaling components and the derived signaling PPIs

Possible Homo sapiens genes, matched automatically to the figure's text: CDKN2D, CNOT1, CNOT4, ROCK1, EDC3, CDKN1A, CNOT7, CCND1, CDC25A, CCNE1, CNOT3, ANAPC1, PPP2R1B, ANAPC2, ANAPC7, ANAPC4, ANAPC10, FZR1, KLF10, BRCA1, CDC16, CDC27, MYC, RBL2, PPP2CA, PXN, RB1, RBL1, MAPK1, NFKB1, SKP1, MECP2, PTK2, ITCH, RHOA, CCNB2, RANBP2, KPNB1, NUP214, ING2, SKIL, FNTA, CAV1, RAF1, CUL1, TGFB3, FKBP1A, FANCL, PIK3R2, NUP153, ENG, BCAR1, MEN1, SKI, ZEB1, HDAC1, JUND, SMURF1, SNIP1, CRK, ARRB2, GIPC1, PARD6A, DVL1, CTNNB1, SMURF2, MAP2K1, WWP1, SPARC, ITGB1, ACVRL1, ITGB3, TP73, SMAD4, CREBBP, ZFYVE16, AURKB, CTCF, ATF3, UBE2I, XPO4, PIAS2, AP2B1, TRAP1, VPS39, LEF1, SIK1, STAMBPL1, DAB2, SMAD7, SMAD2, PRKAR1B, DYNLRB2, EID2, RUNX3, SMAD3, SP1, JUNB, BTRC, SPTBN1, PJA1, COPS5, FOXO4, OLIG1, CITED1, STRAP, TRAF6, EPAS1, MAF, EP300, NUP37, HGS, AXIN2, RUNX1, DYNLRB1, FOS, TRIM33, ETS1, JUN, TGIF1, SNW1, SHC1, SNX4, SNX1, TCF4, MAP2K6, PROX1, STK11, MAPK14, FOXH1, PML, STK11IP, NME1, EWSR1, VDR, NEUROD1, ONECUT1, GSK3B, ATF2, SUMO1, PIAS1, ESR1, MAP2K3, SOS1, MAPK3, SRC, DAXX, HERC1, PDK1, IRF2BP1, YAP1, MEF2C, AR, GRB2, EGR2, NCOA1, PAK3, FOXG1, MED15, TAF7, ABL1, MAGOH, SMG1, MTOR, PAN2, KHSRP, PAN3, PARN, BRSK2, CDC25C, IKBKB
